EC 1.13.11.69: carlactone synthase (BRENDA)
Reaction: 9-cis-10'-apo-beta-carotenal + 2 O2 = carlactone + (2E,4E,6E)-7-hydroxy-4-methylhepta-2,4,6-trienal
Class: Oxidoreductases > Acting on single donors with incorporation of molecular oxygen (oxygenases) > With incorporation of two atoms of oxygen
Synonyms: carotenoid cleavage dioxygenase, carotenoid cleavage dioxygenase 8, CCD8, MAX4, MORE AXILLARY BRANCHING 4, NCED8, PsCCD8, SlCCD8
MetaCyc pathways: 5-deoxystrigol biosynthesis

Protein:
- Arabidopsis thaliana, Pisum sativum, Solanum lycopersicum, Zea mays, Aegilops tauschii, Brachypodium distachyon, Populus trichocarpa, Prunus persica, Triticum aestivum, Triticum urartu, Vitis vinifera, Daucus carota subsp. sativus [Schwartz 2004, Alder 2012, Kohlen 2012, Bruno 2017, Jia 2018, Zhong 2020, Batra 2019, Emran 2020, Bari 2019]
- cultivar Honghuadajinyuan; Nicotiana tabacum [Gao 2018]
- cultivar Micro-Tom; Solanum lycopersicum [BRENDA reference 764896]
- inbred line Ruegen F7-4; Fragaria vesca [Wang 2017]
- wintersweet; Chimonanthus praecox [Wang 2021]
- A0A061GRL5; Theobroma cacao [Batra 2019]
- A0A2H4GW71; Glycine max [Batra 2019]
- CCD8 (C4PJN4); Zea mays [Guan 2012, Batra 2019]
- CCD8 (E3T3A2); Actinidia chinensis [Ledger 2010]
- CCD8 (Q8VY26); Arabidopsis thaliana [Jiang 2011, Sorefan 2003, Bainbridge 2005, Auldridge 2006, Alder 2012, Harrison 2015, Priya 2017, Fernandez 2019, Batra 2019]
- CCD8B (Q8LIY8); Oryza sativa Japonica Group [Gupta 2020, Batra 2019]
- MTR_3g109610 (G7J3F4); Medicago truncatula [Batra 2019]
- SORBI_3003G293600 (C5XK17); Sorghum bicolor [Batra 2019]

Reaction and mechanism:
- 9-cis-10'-apo-beta-carotenal + 2 O2 = carlactone + (2E,4E,6E)-7-hydroxy-4-methylhepta-2,4,6-trienal (acid-base catalysis in the CCD8 catalytic cycle and existence of an essential cysteine residue in the CCD8 active site, two-step kinetic mechanism); Arabidopsis thaliana [Harrison 2015]
- 9-cis-10'-apo-beta-carotenal + 2 O2 = carlactone + (2E,4E,6E)-7-hydroxy-4-methylhepta-2,4,6-trienal (proposed mechanism of 9-cis-beta-apo-10'-carotenal conversion into carlactone, overview); Pisum sativum [Bruno 2017]

Natural substrates and products:
- 9-cis-10'-apo-beta-carotenal + 2 O2 -> carlactone + (2E,4E,6E)-7-hydroxy-4-methylhepta-2,4,6-trienal; Arabidopsis thaliana, Pisum sativum, Nicotiana tabacum, Solanum lycopersicum, Chimonanthus praecox, Fragaria vesca, Oryza sativa Japonica Group, Brachypodium distachyon, Sorghum bicolor, Glycine max, Vitis vinifera, Theobroma cacao, Populus trichocarpa, Prunus persica, Medicago truncatula, Zea mays, Triticum aestivum, Triticum urartu, Aegilops tauschii, Daucus carota subsp. sativus [Harrison 2015, Bruno 2017, Priya 2017, Gao 2018, BRENDA reference 764896, Wang 2021, Wang 2017, Gupta 2020, Batra 2019, Emran 2020, Bari 2019]
- 9-cis-beta-apo-10'-carotenal + O2 -> carlactone + omega-OH-(4-CH3)heptanal; Arabidopsis thaliana [Jia 2018]

Substrates and products:
- CCD8-dependent conversion of all-trans-10'-apo-beta-carotenal to 13-apo-beta-carotenone, reaction of EC 1.13.11.70; Arabidopsis thaliana [Harrison 2015]
- enzyme additionally catalyzes the conversion of 9-cis-10'-apo-beta-carotenal to carlactone and (2E,4E,6E)-7-hydroxy-4-methylhepta-2,4,6-trienal, EC 1.13.11.69. The formation of carlactone is about 10fold faster than the formation of 13-apo-beta-carotenone; Pisum sativum [Alder 2012]
- enzyme additionally catalyzes the conversion of all-trans-10'-apo-beta-carotenal to 13-apo-beta-carotenone + (2E,4E,6E)-4-methylocta-2,4,6-trienedial, EC 1.13.11.70. The Formation of carlactone is about 10fold faster than the formation of 13-apo-beta-carotenone; Arabidopsis thaliana [Alder 2012]
- the enzyme cleaves differentially structured carotenoids at 5, 6 (5', 6') and 9, 10 (9',10') positions, generating C8 (6-methyl-5-hepten-2-one) and C13 (geranylacetone, alpha-ionone, and beta-ionone) apocarotenoids; Zea mays [Zhong 2020]
- 9-cis-10'-apo-beta-carotenal + 2 O2 -> carlactone + (2E,4E,6E)-7-hydroxy-4-methylhepta-2,4,6-trienal; Arabidopsis thaliana [Alder 2012]
- 9-cis-10'-apo-beta-carotenal + 2 O2 -> carlactone + (2E,4E,6E)-7-hydroxy-4-methylhepta-2,4,6-trienal (CCD8-dependent conversion of beta-apo-10'-carotenal to unstable carlactone); Arabidopsis thaliana [Harrison 2015]
- all-trans-10'-apo-beta-carotenal + O2 -> 13-apo-beta-carotenone + (2E,4E,6E)-4-methylocta-2,4,6-trienedial; Pisum sativum [Alder 2012]
- antheraxathin + O2 -> ?; Zea mays [Zhong 2020]
- beta-carotene + O2 -> beta-ionone + ?; Zea mays [Zhong 2020]
- delta-carotene + O2 -> alpha-ionone + 6-methyl-5-heptene-2-one + ?; Zea mays [Zhong 2020]
- epsilon-carotene + O2 -> 2 alpha-ionone + ?; Zea mays [Zhong 2020]
- lutein + O2 -> ?; Zea mays [Zhong 2020]
- lycopene + O2 -> 2 6-methyl-5-heptene-2-one + ?; Zea mays [Zhong 2020]
- neoxanthin + O2 -> ?; Zea mays [Zhong 2020]
- phytoene + O2 -> 2 geranylacetone + ?; Zea mays [Zhong 2020]
- violaxanthin + O2 -> ?; Zea mays [Zhong 2020]
- zeaxanthin + O2 -> ?; Zea mays [Zhong 2020]

Metals and ions:
- Fe2+ (involved in catalysis, mechanism overview); Pisum sativum [Bruno 2017]

Inhibitors (-):
- AtCCD8 is inhibited in a time-dependent fashion by hydroxamic acids N-[(4-fluorophenyl)methyl]-N-hydroxy-2-(4-hydroxyphenyl)acetamide, N-[(4-fluorophenyl)methyl]-N-hydroxy-2-(4-methoxyphenyl)acetamide, N-benzyl-2-(3,4-dimethoxyphenyl)-N-hydroxyacetamide and 2-(3,4-dimethoxyphenyl)-N-[(4-fluorophenyl)methyl]-N-hydroxyacetamide with over 95% inhibition at 0.10 mM, hydroxamic acids acids N-[(4-fluorophenyl)methyl]-N-hydroxy-2-(4-hydroxyphenyl)acetamide, N-[(4-fluorophenyl)methyl]-N-hydroxy-2-(4-methoxyphenyl)acetamide, N-benzyl-2-(3,4-dimethoxyphenyl)-N-hydroxyacetamide and 2-(3,4-dimethoxyphenyl)-N-[(4-fluorophenyl)methyl]-N-hydroxyacetamide cause a shoot branching phenotype in Arabidopsis thaliana. Selective inhibition of CCD8 is observed using hydroxamic acids N-hydroxy-3-(4-methoxyphenyl)propanamide and N-[(4-fluorophenyl)methyl]-N-hydroxy-3-(4-methoxyphenyl)propanamide. No inhibition by N1-[(4-fluorophenyl)methyl]-N1-hydroxy-N4-[(4-methoxyphenyl)methyl]butanediamide; Arabidopsis thaliana [Harrison 2015]
- no evidence for feedback regulation; Arabidopsis thaliana [Bainbridge 2005]
- (2E)-3-(3,4-dimethoxyphenyl)-N-hydroxyprop-2-enamide (over 95% inhibition at 0.1 mM); Arabidopsis thaliana [Harrison 2015]
- (2E)-N-benzyl-N-hydroxy-3,7-dimethylocta-2,6-dienamide (52% inhibition at 0.1 mM); Arabidopsis thaliana [Harrison 2015]
- (2E)-N-hydroxy-3-(4-methoxyphenyl)prop-2-enamide (over 95% inhibition at 0.1 mM); Arabidopsis thaliana [Harrison 2015]
- (2E,4E)-N-benzyl-N-hydroxy-5,9-dimethyldeca-2,4,8-trienamide (47% inhibition at 0.1 mM); Arabidopsis thaliana [Harrison 2015]
- (2E,4E)-N-hydroxy-3-methyl-5-(2,6,6-trimethylcyclohex-1-en-1-yl)penta-2,4-dienamide (over 95% inhibition at 0.1 mM); Arabidopsis thaliana [Harrison 2015]
- 2-(2H-1,3-benzodioxol-5-yl)-N-[(4-fluorophenyl)methyl]-N-hydroxyacetamide (over 95% inhibition at 0.1 mM); Arabidopsis thaliana [Harrison 2015]
- 2-(3,4-dimethoxyphenyl)-N-[(4-fluorophenyl)methyl]-N-hydroxyacetamide (over 95% inhibition at 0.1 mM); Arabidopsis thaliana [Harrison 2015]
- 3-(3,4-dimethoxyphenyl)-N-hydroxy-N-octylpropanamide (over 95% inhibition at 0.1 mM); Arabidopsis thaliana [Harrison 2015]
- 3-(3,4-dimethoxyphenyl)-N-hydroxypropanamide (78% inhibition at 0.1 mM); Arabidopsis thaliana [Harrison 2015]
- 3-amino-N-benzyl-N-hydroxybenzamide (over 95% inhibition at 0.1 mM); Arabidopsis thaliana [Harrison 2015]
- abamine (over 95% inhibition at 0.1 mM); Arabidopsis thaliana [Harrison 2015]
- cytokinin; Oryza sativa Japonica Group [Gupta 2020]
- N-[(2E)-3,7-dimethylocta-2,6-dien-1-yl]-N-hydroxy-2-(4-methoxyphenyl)acetamide (70% inhibition at 0.1 mM); Arabidopsis thaliana [Harrison 2015]
- N-[(4-fluorophenyl)methyl]-N-hydroxy-2-(4-hydroxyphenyl)acetamide (over 95% inhibition at 0.1 mM); Arabidopsis thaliana [Harrison 2015]
- N-[(4-fluorophenyl)methyl]-N-hydroxy-2-(4-methoxyphenyl)acetamide (over 95% inhibition at 0.1 mM); Arabidopsis thaliana [Harrison 2015]
- N-[(4-fluorophenyl)methyl]-N-hydroxy-3,4-dimethoxybenzamide (over 95% inhibition at 0.1 mM); Arabidopsis thaliana [Harrison 2015]
- N-[(4-fluorophenyl)methyl]-N-hydroxy-3-(4-methoxyphenyl)propanamide (over 95% inhibition at 0.1 mM); Arabidopsis thaliana [Harrison 2015]
- N-[(4-fluorophenyl)methyl]-N-hydroxy-4-methoxybenzamide (over 95% inhibition at 0.1 mM); Arabidopsis thaliana [Harrison 2015]
- N-benzyl-2-(3,4-dimethoxyphenyl)-N-hydroxyacetamide (over 95% inhibition at 0.1 mM); Arabidopsis thaliana [Harrison 2015]
- N-benzyl-3-chloro-N-hydroxybenzamide (over 95% inhibition at 0.1 mM); Arabidopsis thaliana [Harrison 2015]
- N-benzyl-N-hydroxy-2-(4-hydroxyphenyl)acetamide (over 95% inhibition at 0.1 mM); Arabidopsis thaliana [Harrison 2015]
- N-benzyl-N-hydroxy-3,4-dimethoxybenzamide (over 95% inhibition at 0.1 mM); Arabidopsis thaliana [Harrison 2015]
- N-benzyl-N-hydroxy-3-(4-methoxyphenyl)propanamide (over 95% inhibition at 0.1 mM); Arabidopsis thaliana [Harrison 2015]
- N-benzyl-N-hydroxy-4-methoxybenzamide (over 95% inhibition at 0.1 mM); Arabidopsis thaliana [Harrison 2015]
- N-hydroxy-3-(4-methoxyphenyl)-N-octylpropanamide (over 95% inhibition at 0.1 mM); Arabidopsis thaliana [Harrison 2015]
- N-hydroxy-3-(4-methoxyphenyl)propanamide (over 95% inhibition at 0.1 mM); Arabidopsis thaliana [Harrison 2015]
- N1-[(4-fluorophenyl)methyl]-N1-hydroxy-N4-[(4-methoxyphenyl)methyl]butanediamide; Arabidopsis thaliana [Harrison 2015]
- sodium 3-[hydroxy[(4-methoxyphenyl)acetyl]amino]propanoate (47% inhibition at 0.1 mM); Arabidopsis thaliana [Harrison 2015]
- sodium 3-[hydroxy[(naphthalen-2-yl)acetyl]amino]propanoate (92% inhibition at 0.1 mM); Arabidopsis thaliana [Harrison 2015]

KM:
- two-step kinetic mechanism, pre-steady-state kinetic analysis; Arabidopsis thaliana [Harrison 2015]

Function:
- malfunction (an enzyme mutant has morphological changes that includes dwarfing, excessive shoot branching and adventitious root formation. In addition, strigolactone-deficient mutants show a significant reduction in parasite (Phelipanche aegyptiaca) infestation compared to non-mutated tomato plants. In the mutated lines, orobanchol content is significantly reduced but total carotenoids level and expression of genes related to carotenoid biosynthesis are increased, as compared to control plants); Solanum lycopersicum [Bari 2019]
- malfunction (enzymatic mutants show excess branching, which is suppressed by exogenously applied strigolactones. Phelipanche aegyptiaca infection is lower in the enzyme mutants than in wild type); Solanum lycopersicum [BRENDA reference 764896]
- malfunction (enzyme mutants have increased shoot branching, reduced plant height, increased number of leaves and nodes, and reduced total plant biomass compared to wild type plants, however, the root-to-shoot ratio is unchanged. Enzyme mutations affect root morphology and affect plant senescence); Nicotiana tabacum [Gao 2018]
- malfunction (enzyme silencing favors phosphorus retention in the root and reduces phosphorus and biomass accumulation in the shoot under low phosphate); Zea mays [Zhong 2020]
- malfunction (the biochemical basis of the shoot branching phenotype is due to inhibition of enzyme CCD8); Arabidopsis thaliana [Harrison 2015]
- malfunction (transgenic SlCCD8 knockout lines display an increased shoot branching, reduced plant height, increased number of nodes and excessive adventitious root development. Transgenic lines show a reproductive phenotypes such as smaller flowers, fruits, as well as fewer and smaller seeds per fruit. Infestation by Phelipanche ramosa is reduced by 90% in lines with a relatively mild reduction in strigolactone biosynthesis and secretion while arbuscular mycorrhizal symbiosis, apical dominance and fruit yield are only mildly affected); Solanum lycopersicum [Kohlen 2012]
- metabolism (biosynthesis of strigolactones requires the action of two CCD enzymes, CCD7 (EC 1.13.11.68) and CCD8, which act sequentially on 9-cis-beta-carotene, strigolactone biosynthesis pathway from all-trans-beta-carotene to ent-2'-epi-5-deoxystrigol, overview); Arabidopsis thaliana [Harrison 2015]
- metabolism (key enzymes in the biosynthesis of strigolactone); Fragaria vesca [Wang 2017]
- physiological function (biosynthesis of strigolactones requires the action of two CCD enzymes, CCD7 (EC 1.13.11.68) and CCD8, which act sequentially on 9-cis-beta-carotene); Arabidopsis thaliana [Harrison 2015]
- physiological function (coexpression of the enzyme, CCD8, and carotenoid-9',10'-cleaving dioxygenase CCD7, EC 1.13.11.71, in Escherichia coli results in production of 13-apo-beta-carotenone. The sequential cleavages of beta-carotene by CCD7 and CCD8 are likely the initial steps in the synthesis of a carotenoid-derived signaling molecule that is necessary for the regulation lateral branching); Arabidopsis thaliana [Schwartz 2004]
- physiological function (enzyme is involved in regulation of low phosphate stress responses. Mutants show lower anthocyanin content and longer primary root length. Mutant plants also display altered root architecture such as increased root-to-shoot ratio, lower lateral root number and root hair density compared with wild-type plants under low phosphate stress. Higher total phosphate contents are detected in shoots and roots of mutant plants than those of wild-type plants when subjected to low phosphate stress, which is associated, at least in part, with increase in expression of WRKY75 as well as AtPT1 and AtPT2 genes encoding high-affinity phosphate transporters); Arabidopsis thaliana [Jiang 2011]
- physiological function (gene disruption mutant reveals a modest increase in branching that contrasts with prominent pleiotropic changes that include marked reduction in stem diameter, reduced elongation of internodes, independent of carbon supply, and a pronounced delay in development of the centrally important, nodal system of adventitious roots); Zea mays [Guan 2012]
- physiological function (loss-of-function mutants exhibit a significant decrease in petiole length and are highly branched. The axillary buds, which are typically delayed in growth in wild-type plants, grow out to produce leaves and inflorescences. The mutant plant have smaller rosette diameters due to a decrease in the lengths of petioles and leaf blades compared with wild-type plants. The phenotypes contribute to the bushy appearance of the mutants. The double mutant, additionally lacking carotenoid-9',10'-cleaving dioxygenase activity, EC 1.13.11.71, is phenotypically indistinguishable from either single mutant, indicating an interaction consistent with both genes functioning in the same pathway. Both classes of plants show a slight increase in inflorescence number compared with wild type); Arabidopsis thaliana [Auldridge 2006]
- physiological function (reduction of enzyme expression by RNAi correlates with an increase in branch development and delayed senescence); Actinidia chinensis [Ledger 2010]
- physiological function (the carotenoid cleavage dioxygenase 8, CCD8, catalyzes a series of reactions and molecular rearrangements for biosynthesis of strigolactones, a class of phytohormones synthesized from carotenoids via carlactone. The complex structure of carlactone is not easily deducible from its precursor 9-cis-beta-apo-10'-carotenal, a cis-configured beta-carotene cleavage product. Carlactone and (2E,4E,6E)-7-hydroxy-4-methylhepta-2,4,6-trienal, and reaction intermediates structure analysis by LC-MS and NMR, overview); Pisum sativum [Bruno 2017]
- physiological function (the enzyme facilitates plant tolerance to phosphate limitation); Zea mays [Zhong 2020]
- physiological function (the enzyme plays an important role in the development of branches and inhibits the growth of axillary buds by up-regulating its downstream gene, BRC1); Chimonanthus praecox [Wang 2021]
- physiological function mutations in the MAX4 gene of Arabidopsis result in increased and auxin-resistant bud growth. Increased branching in max4 shoots is restored to wild type by grafting to wild-type rootstocks, suggesting that MAX4 is required to produce a mobile branch-inhibiting signal, acting downstream of auxin; Arabidopsis thaliana [Sorefan 2003]

Expression:
- no evidence is found for auxin-induced upregulation of enzyme expression in nodal tissue; Arabidopsis thaliana [Bainbridge 2005]
- the mycelium of Fusarium and Trichoderma do not significantly affect CCD8 transcript abundance compared with control plants; Arabidopsis thaliana [Fernandez 2019]
- down-regulated (Phelipanche aegyptiaca infestation results in reduction of expression of CCD8 gene by 4.5fold); Daucus carota subsp. sativus [Emran 2020]
- down-regulated (gene is repressed by low phosphate stress); Arabidopsis thaliana [Jiang 2011]
- down-regulated (the enzyme is down-regulated in wintersweet during branching); Chimonanthus praecox [Wang 2021]
- expression is induced by auxin (up-regulated); Arabidopsis thaliana [Sorefan 2003]
- up-regulated (enzyme expression is dramatically stimulated by 73fold in the root by phosphate limitation and by 6fold under low nitrogen); Zea mays [Zhong 2020]
- up-regulated (enzyme expression is elevated in stems, shoot apices, and especially in roots under phosphate starvation conditions); Solanum lycopersicum [BRENDA reference 764896]
- up-regulated (enzyme is upregulated in the root eleongation zone following 24 h auxin treatment, and hypocotyl, and this is not required for the inhibition of shoot branching); Arabidopsis thaliana [Bainbridge 2005]
- up-regulated (enzyme transcript levels significantly increase in response to phosphate limitation); Nicotiana tabacum [Gao 2018]
- up-regulated (in early interaction stages, Rhizophagus sp. activates the Arabidopsis gene CCD8. A significant increase in CCD8 transcript abundance is observed in roots of Arabidopsis within 24 h after transfer of the seedlings onto the mycorrhizal mycelium of Rhizophagus sp.); Arabidopsis thaliana [Fernandez 2019]

Localisation:
- chloroplast; Chimonanthus praecox [Wang 2021]
- plastid; Zea mays [Zhong 2020]

Source tissue:
- axillary bud; Chimonanthus praecox [Wang 2021]
- expression of gene is widely distributed, but at low level; Arabidopsis thaliana [Sorefan 2003]
- flower; Fragaria vesca [Wang 2017]
- flower (low expression); Nicotiana tabacum [Gao 2018]
- fruit; Solanum lycopersicum, Fragaria vesca [BRENDA reference 764896, Wang 2017]
- leaf; Solanum lycopersicum [BRENDA reference 764896]
- leaf (lowest expression); Nicotiana tabacum [Gao 2018]
- root; Solanum lycopersicum, Arabidopsis thaliana, Zea mays, Daucus carota subsp. sativus [BRENDA reference 764896, Fernandez 2019, Zhong 2020, Emran 2020]
- root (highest expression); Nicotiana tabacum, Chimonanthus praecox [Gao 2018, Wang 2021]
- root (predominant expression); Actinidia chinensis [Ledger 2010]
- root enzyme expression in the root is sufficient for wild-type shoot branching levels. Strong expression in root tips; Arabidopsis thaliana [Sorefan 2003]
- seedling; Solanum lycopersicum [BRENDA reference 764896]
- shoot; Arabidopsis thaliana [Sorefan 2003]
- shoot tip; Solanum lycopersicum, Chimonanthus praecox [BRENDA reference 764896, Wang 2021]
- silk tassel (highest expression); Zea mays [Zhong 2020]
- stem; Solanum lycopersicum [BRENDA reference 764896]
- stem (low expression); Nicotiana tabacum [Gao 2018]

Variants:
- coexpression of the enzyme, CCD8, and carotenoid-9',10'-cleaving dioxygenase CCD7, EC 1.13.11.71, in Escherichia coli results in production of 13-apo-beta-carotenone. The sequential cleavages of beta-carotene by CCD7 and CCD8 are likely the initial steps in the synthesis of a carotenoid-derived signaling molecule that is necessary for the regulation lateral branching; Arabidopsis thaliana [Schwartz 2004]
- enzyme is able to complement a CCD8 mutation in Arabidopsis thaliana; Actinidia chinensis [Ledger 2010]
- enzyme is able to complement a max4 mutation in Arabidopsis thaliana; Zea mays [Guan 2012]
- L112P (the mutant shows increased activity when bound to cytokinin); Oryza sativa Japonica Group [Gupta 2020]

Subunits:
- x * 61360, calculated from amino acid sequence; Chimonanthus praecox [Wang 2021]

pH optimum:
- 6; Arabidopsis thaliana [Harrison 2015]

pH range:
- 5.5-9 (activity range, profile overview); Arabidopsis thaliana [Harrison 2015]

Temperature optimum:
- 25 °C (assay at); Arabidopsis thaliana [Harrison 2015]

pI:
- 6 (calculated from amino acid sequence); Chimonanthus praecox [Wang 2021]

Cloning:
- expressed in Arabidopsis thaliana; Chimonanthus praecox [Wang 2021]
- expressed in Arabidopsis thaliana and Escherichia coli strain BL21-AI; Zea mays [Zhong 2020]
- gene ccd8, recombinant expression of N-terminally His6-tagged AtCCD8 lacking the first 168 bp, corresponding to a chloroplast transit peptide, in Escherichia coli strain BL21; Arabidopsis thaliana [Harrison 2015]

Purification:
- recombinant His6-tagged AtCCD8 lacking the first 168 bp from Escherichia coli strain BL21 by nickel affinity chromatography; Arabidopsis thaliana [Harrison 2015]

Names used:
- carotenoid cleavage dioxygenase; Zea mays, Arabidopsis thaliana [Guan 2012, Harrison 2015]
- carotenoid cleavage dioxygenase 8; Pisum sativum, Arabidopsis thaliana, Nicotiana tabacum, Solanum lycopersicum, Fragaria vesca, Oryza sativa Japonica Group, Brachypodium distachyon, Sorghum bicolor, Glycine max, Vitis vinifera, Theobroma cacao, Populus trichocarpa, Prunus persica, Medicago truncatula, Zea mays, Triticum aestivum, Triticum urartu, Aegilops tauschii, Daucus carota subsp. sativus [Bruno 2017, Priya 2017, Gao 2018, BRENDA reference 764896, Jia 2018, Wang 2017, Gupta 2020, Batra 2019, Emran 2020, Bari 2019]
- CCD10a; Zea mays [Zhong 2020]
- CCD8; Arabidopsis thaliana, Zea mays, Pisum sativum, Solanum lycopersicum, Chimonanthus praecox, Fragaria vesca, Oryza sativa Japonica Group, Brachypodium distachyon, Sorghum bicolor, Glycine max, Vitis vinifera, Theobroma cacao, Populus trichocarpa, Prunus persica, Medicago truncatula, Triticum aestivum, Triticum urartu, Aegilops tauschii, Daucus carota subsp. sativus [Schwartz 2004, Guan 2012, Harrison 2015, Bruno 2017, Priya 2017, BRENDA reference 764896, Wang 2021, Jia 2018, Wang 2017, Fernandez 2019, Gupta 2020, Batra 2019, Emran 2020, Bari 2019]
- CCD8A; Nicotiana tabacum [Gao 2018]
- CCD8B; Nicotiana tabacum [Gao 2018]
- MAX4; Arabidopsis thaliana [Sorefan 2003, Schwartz 2004, Batra 2019]
- MORE AXILLARY BRANCHING 4; Arabidopsis thaliana [Bainbridge 2005]
- PsCCD8; Pisum sativum [Bruno 2017]
- SlCCD8; Solanum lycopersicum [Kohlen 2012]

References:
[Jiang 2011] Jiang, L.; Jian, H.; Qian, J.; Sun, Z.; Wei, Z.; Chen, X.; Cao, S. MAX4 gene is involved in the regulation of low inorganic phosphate stress responses in Arabidopsis thaliana (2011), Acta Physiol. Plant., 33, 867-875.
[Sorefan 2003] Sorefan, K.; Booker, J.; Haurogne, K.; Goussot, M.; Bainbridge, K.; Foo, E.; Chatfield, S.; Ward, S.; Beveridge, C.; Rameau, C.; Leyser, O. MAX4 and RMS1 are orthologous dioxygenase-like genes that regulate shoot branching in Arabidopsis and pea (2003), Genes Dev., 17, 1469-1474.
[Schwartz 2004] Schwartz, S.H.; Qin, X.; Loewen, M.C. The biochemical characterization of two carotenoid cleavage enzymes from Arabidopsis indicates that a carotenoid-derived compound inhibits lateral branching (2004), J. Biol. Chem., 279, 46940-46945.
[Ledger 2010] Ledger, S.E.; Janssen, B.J.; Karunairetnam, S.; Wang, T.; Snowden, K.C. Modified CAROTENOID CLEAVAGE DIOXYGENASE8 expression correlates with altered branching in kiwifruit (Actinidia chinensis) (2010), New Phytol., 188, 803-813.
[Bainbridge 2005] Bainbridge, K.; Sorefan, K.; Ward, S.; Leyser, O. Hormonally controlled expression of the Arabidopsis MAX4 shoot branching regulatory gene (2005), Plant J., 44, 569-580.
[Auldridge 2006] Auldridge, M.E.; Block, A.; Vogel, J.T.; Dabney-Smith, C.; Mila, I.; Bouzayen, M.; Magallanes-Lundback, M.; DellaPenna, D.; McCarty, D.R.; Klee, H.J. Characterization of three members of the Arabidopsis carotenoid cleavage dioxygenase family demonstrates the divergent roles of this multifunctional enzyme family (2006), Plant J., 45, 982-993.
[Guan 2012] Guan, J.C.; Koch, K.E.; Suzuki, M.; Wu, S.; Latshaw, S.; Petruff, T.; Goulet, C.; Klee, H.J.; McCarty, D.R. Diverse roles of strigolactone signaling in maize architecture and the uncoupling of a branching-specific subnetwork (2012), Plant Physiol., 160, 1303-1317.
[Alder 2012] Alder, A.; Jamil, M.; Marzorati, M.; Bruno, M.; Vermathen, M.; Bigler, P.; Ghisla, S.; Bouwmeester, H.; Beyer, P.; Al-Babili, S. The path from beta-carotene to carlactone, a strigolactone-like plant hormone (2012), Science, 335, 1348-1351.
[Kohlen 2012] Kohlen, W.; Charnikhova, T.; Lammers, M.; Pollina, T.; Toth, P.; Haider, I.; Pozo, M.J.; de Maagd, R.A.; Ruyter-Spira, C.; Bouwmeester, H.J.; Lopez-Raez, J.A. The tomato CAROTENOID CLEAVAGE DIOXYGENASE8 (SlCCD8) regulates rhizosphere signaling, plant architecture and affects reproductive development through strigolactone biosynthesis (2012), New Phytol., 196, 535-547.
[Harrison 2015] Harrison, P.J.; Newgas, S.A.; Descombes, F.; Shepherd, S.A.; Thompson, A.J.; Bugg, T.D. Biochemical characterization and selective inhibition of beta-carotene cis-trans isomerase D27 and carotenoid cleavage dioxygenase CCD8 on the strigolactone biosynthetic pathway (2015), FEBS J., 282, 3986-4000 .
[Bruno 2017] Bruno, M.; Vermathen, M.; Alder, A.; Wuest, F.; Schaub, P.; van der Steen, R.; Beyer, P.; Ghisla, S.; Al-Babili, S. Insights into the formation of carlactone from in-depth analysis of the CCD8-catalyzed reactions (2017), FEBS Lett., 591, 792-800 .
[Priya 2017] Priya, R.; Sneha, P.; Rivera Madrid, R.; Doss, C.G.P.; Singh, P.; Siva, R. Molecular modeling and dynamic simulation of Arabidopsis thaliana carotenoid cleavage dioxygenase gene a comparison with Bixa orellana and Crocus sativus (2017), J. Cell. Biochem., 118, 2712-2721 .
[Gao 2018] Gao, J.; Zhang, T.; Xu, B.; Jia, L.; Xiao, B.; Liu, H.; Liu, L.; Yan, H.; Xia, Q. CRISPR/Cas9-mediated mutagenesis of carotenoid cleavage dioxygenase 8 (CCD8) in tobacco affects shoot and root architecture (2018), Int. J. Mol. Sci., 19, 1062 .
[BRENDA reference 764896] BRENDA reference 764896 
[Wang 2021] Wang, X.; Liu, D.; Lin, J.; Zhu, T.; Liu, N.; Yang, X.; Ma, J.; Sui, S. Carotenoid cleavage dioxygenase genes of Chimonanthus praecox, CpCCD7 and CpCCD8, regulate shoot branching in Arabidopsis (2021), Int. J. Mol. Sci., 22, 8750 .
[Jia 2018] Jia, K.; Baz, L.; Al-Babili, S. From carotenoids to strigolactones (2018), J. Exp. Bot., 69, 2189-2204 .
[Wang 2017] Wang, Y.; Ding, G.; Gu, T.; Ding, J.; Li, Y. Bioinformatic and expression analyses on carotenoid dioxygenase genes in fruit development and abiotic stress responses in Fragaria vesca (2017), Mol. Genet. Genomics, 292, 895-907 .
[Fernandez 2019] Fernandez, I.; Cosme, M.; Stringlis, I.; Yu, K.; de Jonge, R.; van Wees, S.; Pozo, M.; Pieterse, C.; van der Heijden, M. Molecular dialogue between arbuscular mycorrhizal fungi and the nonhost plant Arabidopsis thaliana switches from initial detection to antagonism (2019), New Phytol., 223, 867-881 .
[Gupta 2020] Gupta, M.K.; Gouda, G.; Donde, R.; Vadde, R.; Behera, L. In silico characterization of the impact of mutation (LEU112PRO) on the structure and function of carotenoid cleavage dioxygenase 8 in Oryza sativa (2020), Phytochemistry, 175, 112365 .
[Zhong 2020] Zhong, Y.; Pan, X.; Wang, R.; Xu, J.; Guo, J.; Yang, T.; Zhao, J.; Nadeem, F.; Liu, X.; Shan, H.; Xu, Y.; Li, X. ZmCCD10a encodes a distinct type of carotenoid cleavage dioxygenase and enhances plant tolerance to low phosphate (2020), Plant Physiol., 184, 374-392 .
[Batra 2019] Batra, R.; Agarwal, P.; Tyagi, S.; Saini, D.K.; Kumar, V.; Kumar, A.; Kumar, S.; Balyan, H.S.; Pandey, R.; Gupta, P.K. A study of CCD8 genes/proteins in seven monocots and eight dicots (2019), PLoS ONE, 14, e0213531 .
[Emran 2020] Emran, S.; Nawade, B.; Yahyaa, M.; Abu Nassar, J.; Tholl, D.; Eizenberg, H.; Ibdah, M. Broomrape infestation in carrot (Daucus carota) Changes in carotenoid gene expression and carotenoid accumulation in the parasitic weed Phelipanche aegyptiaca and its host (2020), Sci. Rep., 10, 324 .
[Bari 2019] Bari, V.K.; Nassar, J.A.; Kheredin, S.M.; Gal-On, A.; Ron, M.; Britt, A.; Steele, D.; Yoder, J.; Aly, R. CRISPR/Cas9-mediated mutagenesis of carotenoid cleavage dioxygenase 8 in tomato provides resistance against the parasitic weed Phelipanche aegyptiaca (2019), Sci. Rep., 9, 11438 .